interleukin 12 receptor beta-1
KEGG ortholog K05063
Symbol: IL12RB1, CD212

Pathways:
Cytokine-cytokine receptor interaction (map04060)
JAK-STAT signaling pathway (map04630)
Th1 and Th2 cell differentiation (map04658)
Th17 cell differentiation (map04659)
Pathways in cancer (map05200)
Inflammatory bowel disease (map05321)

Diseases:
IFN-gamma/IL-12 axis (H00089)

Functional classification:
KEGG Orthology (KO) > Brite Hierarchies > Protein families: signaling and cellular processes > Cytokine receptors
KEGG Orthology (KO) > Brite Hierarchies > Protein families: signaling and cellular processes > CD molecules
Cytokine receptors > Interleukin receptor families > IL6/12 receptor family
CD molecules > Proteins

Genes in model organisms:
Homo sapiens (human): IL12RB1
Mus musculus (house mouse): Il12rb1
Rattus norvegicus (rat): Il12rb1
Danio rerio (zebrafish): il12rb1

References:
Wu CY et al. Biological function and distribution of human interleukin-12 receptor beta chain. Eur J Immunol 26:345-50 (1996) PMID:8617302
Chua AO et al. Expression cloning of a human IL-12 receptor component. A new member of the cytokine receptor superfamily with strong homology to gp130. J Immunol 153:128-36 (1994) PMID:7911493
